MNXR153301: 2,3-diaminopropanoate ammonia-lyase (adding water; pyruvate-forming)

Reaction: H(+) (MNXM1) + (S)-2,3-diaminopropanoate (MNXM741396) + H2O (WATER) = pyruvate (MNXM23) + 2 NH4(+) (MNXM729302)
Mass and charge balanced.
Compounds:
- H(+) (MNXM1; mnx:PROTON), H, charge 1, SMILES [H+]
- (S)-2,3-diaminopropanoate (MNXM741396; chebi:57721), C3H8N2O2, charge 0, SMILES N[C@@H](C[NH3+])C(=O)[O-]
- H2O (WATER; mnx:WATER), H2O, charge 0, SMILES [H]O[H]
- pyruvate (MNXM23; chebi:15361), C3H3O3, charge -1, SMILES CC(=O)C(=O)[O-]
- NH4(+) (MNXM729302; chebi:28938), H4N, charge 1, SMILES [H][N+]([H])([H])[H]
EC numbers: 4.3.1.15 (diaminopropionate ammonia-lyase)

The same reaction in each source database:
- Rhea 22084: (S)-2,3-diaminopropanoate + H2O + H(+) = pyruvate + 2 NH4(+)
- SABIO-RK 9888: H2O + L-2,3-Diaminopropanoate = Pyruvate + 2 NH3
- ModelSEED rxn15019 (2,3-diaminopropanoate ammonia-lyase (adding water; pyruvate-forming); 2,3-diaminopropanoate ammonia-lyase (adding water; R00195; pyruvate-forming)): H2O + H+ + L-2,3-Diaminopropionate = 2 NH3 + Pyruvate
